MNXR122834: (+)-(1S,4R)-limonene-1,2- epoxide hydrolase

Reaction: (1S,2S,4R)-limonene-1,2-diol = (4R)-limonene 1alpha,2alpha-epoxide + H2O
Mass and charge balanced.
EC numbers: 3.3.2.8 (limonene-1,2-epoxide hydrolase)

The same reaction in each source database:
- MetaCyc RXN-9464 ((+)-(1S,4R)-limonene-1,2- epoxide hydrolase): (+)-(1S,4R)-limonene-1,2- epoxide + H2O => (1S,2S,4R)-limonene-1,2-diol
- ModelSEED rxn18025 ((+)-(1S,4R)-limonene-1,2- epoxide hydrolase; RXN-9464.c): H2O + (+)-(1S,4R)-limonene-1,2- epoxide = Limonene-1,2-diol
